# CGSSp9BS68_02878 regulon

Organism: Streptococcus pneumoniae SP9-BS68
Source: Abasy Atlas

Targets (6):
- CGSSp9BS68_08147, cell wall surface anchor family protein
- CGSSp9BS68_08162, transcriptional regulator, putative
- CGSSp9BS68_08137, sortase, putative
- CGSSp9BS68_08152, cell wall surface anchor family protein
- CGSSp9BS68_08132, sortase, putative
- CGSSp9BS68_08157, cell wall surface anchor family protein
